MNXR171332: reaction in the MetaNetX namespace

Reaction: N,N',N'',N'''-tetraacetylchitotetraose (MNXM168376) + O2 (MNXM735438) = H2O2 (MNXM732620) + N,N',N'',N'''-tetraacetylchitotetraono-1,5-lactone (MNXM746985)
Mass and charge balanced.
Compounds:
- N,N',N'',N'''-tetraacetylchitotetraose (MNXM168376; chebi:143142), C32H54N4O21, charge 0, SMILES CC(=O)N[C@H]1[C@H](O[C@H]2[C@H](O)[C@@H](NC(C)=O)C(O)O[C@@H]2CO)O[C@H](CO)[C@@H](O[C@@H]2O[C@H](CO)[C@@H](O[C@@H]3O[C@H](CO)[C@@H](O)[C@H](O)[C@H]3NC(C)=O)[C@H](O)[C@H]2NC(C)=O)[C@@H]1O
- O2 (MNXM735438; chebi:15379), O2, charge 0, SMILES O=O
- H2O2 (MNXM732620; chebi:16240), H2O2, charge 0, SMILES [H]OO[H]
- N,N',N'',N'''-tetraacetylchitotetraono-1,5-lactone (MNXM746985; chebi:143143), C32H52N4O21, charge 0, SMILES CC(=O)N[C@H]1[C@H](O[C@H]2[C@H](O)[C@@H](NC(C)=O)C(=O)O[C@@H]2CO)O[C@H](CO)[C@@H](O[C@@H]2O[C@H](CO)[C@@H](O[C@@H]3O[C@H](CO)[C@@H](O)[C@H](O)[C@H]3NC(C)=O)[C@H](O)[C@H]2NC(C)=O)[C@@H]1O

The same reaction in each source database:
- Rhea 59552: N,N',N'',N'''-tetraacetylchitotetraose + O2 = N,N',N'',N'''-tetraacetylchitotetraono-1,5-lactone + H2O2
